U4 small nuclear ribonucleoprotein complex
Organism: Homo sapiens
Complex Portal accession: CPX-26417
Also called: U4 snRNP complex
Assembly: Heteroundecamer

Small nuclear RNA (snRNA) containing complex that is involved in mRNA splicing as part of the spliceosome. The spliceosome executes pre-mRNA splicing through a highly dynamic series of compositional and conformational transitions encompassing assembly, activation, catalysis and disassembly of a highly dynamic structure, involving the binding and release of the small nuclear RNAs (snRNA) and protein factors which remove intronic sequence from pre-mRNA. Spliceosome stages are characterized as E, A, B and remodelling of the pre-catalytic spliceosome (B complex) into the activated spliceosome (Bact complex) and subsequently, the catalytically activated spliceosome (B* complex) to carry out two RNA-catalysed transesterification reactions that lead to intron removal and splicing together of the flanking exon sequences. U4 snRNP is present only in the pre-B and B complexes. The splicing active site is only formed in the B-act complex, allowing clear differentiation between the B-like and B-act-like complexes. U4 dissociates from the spliceosome during the activation step, but the U4 snRNP is also found in a complex with the U6 snRNP (the U4/6 snRNP complex), an intermediate in the assembly of the spliceosome. The U4/6 complex is then re-assembled in each cycle. Its function is thought to be to deliver U6 to the spliceosome.

Properties: The U4 snRNP hetero-heptameric core domain is composed of a common set of Sm proteins which bind as a ring around a single-stranded semi-conserved uridine rich sequence of U4 snRNA (AUUUUUG) forming an asymmetric structure. SNU13 binds to the 5'-stem-loop of U4 snRNA to form the U4 snRNP.

Gene Ontology: spliceosomal complex assembly (GO:0000245); mRNA splicing, via spliceosome (GO:0000398); U4 snRNP (GO:0005687)

Components:
1. PRPF4 (U4/U6 small nuclear ribonucleoprotein Prp4, UniProt O43172), 1 copy
2. PRPF3 (U4/U6 small nuclear ribonucleoprotein Prp3, UniProt O43395), 1 copy
3. SNRPB (Small nuclear ribonucleoprotein-associated proteins B and B', UniProt P14678), 1 copy
4. SNU13 (NHP2-like protein 1, UniProt P55769), 1 copy
5. SNRPE (Small nuclear ribonucleoprotein E, UniProt P62304), 1 copy
6. SNRPF (Small nuclear ribonucleoprotein F, UniProt P62306), 1 copy
7. SNRPG (Small nuclear ribonucleoprotein G, UniProt P62308), 1 copy
8. SNRPD1 (Small nuclear ribonucleoprotein Sm D1, UniProt P62314), 1 copy
9. SNRPD2 (Small nuclear ribonucleoprotein Sm D2, UniProt P62316), 1 copy
10. SNRPD3 (Small nuclear ribonucleoprotein Sm D3, UniProt P62318), 1 copy
11. RNA URS0000715A86_9606, 1 copy

PDB structures: 4WZJ
Evidence: biological system reconstruction evidence based on inference from background scientific knowledge used in manual assertion (ECO:0005547)
References: PMID 39068178, PMID 21516107, PMID 26894541, PMID 28781166, PMID 30315277